# DDRGK domain-containing protein 1
KEGG ortholog K23344
Symbol: DDRGK1

Diseases
- Spondyloepimetaphyseal dysplasia (H02187)

Functional classification
- KEGG Orthology (KO) > Brite Hierarchies > Protein families: genetic information processing > Membrane trafficking
- KEGG Orthology (KO) > Brite Hierarchies > Protein families: genetic information processing > Ubiquitin system
- Membrane trafficking > Autophagy > ER-phagy > Other ER-phagy associated proteins
- Ubiquitin system > Ubiquitin ligases (E3) > Multi subunit type E3 > Multi subunit type E3 associated proteins

Genes in model organisms
- Homo sapiens (human): DDRGK1
- Mus musculus (house mouse): Ddrgk1
- Drosophila melanogaster (fruit fly): Ddrgk1
- Caenorhabditis elegans (nematode): ufbp-1
- Arabidopsis thaliana (thale cress): AT4G27120
- Rattus norvegicus (rat): Ddrgk1
- Danio rerio (zebrafish): ddrgk1
- Oryza sativa japonica (Japanese rice): OsJ_22784

Cross-references
- GO: 0001103

References
- Neziri D et al. Cloning and molecular characterization of Dashurin encoded by C20orf116, a PCI-domain containing protein. Biochim Biophys Acta 1800:430-8 (2010) PMID:20036718
